Relations of Homo sapiens G6PC1 in KEGG, through Pathway Commons
The pairs below are inferred automatically from reactions and complexes. Any citations are for those, not for the pair itself.

G6PC1 catalyses a step that follows the step catalysed by ENTPD2; ENTPD3.
G6PC1 catalyses a step that precedes the step catalysed by CARNS1.